MNXR194146: reaction in the MetaNetX namespace

Reaction: 1-hexadecanoyl-sn-glycero-3-phosphocholine (MNXM1107742) + 1-octadecanoyl-2-(5Z,8Z,11Z,14Z)-eicosatetraenoyl-sn-glycero-3-phosphoethanolamine (MNXM71618) = 1-hexadecanoyl-2-(5Z,8Z,11Z,14Z-eicosatetraenoyl)-sn-glycero-3-phosphocholine (MNXM13925) + 1-octadecanoyl-sn-glycero-3-phosphoethanolamine (MNXM722840)
Mass and charge balanced.
Compounds:
- 1-hexadecanoyl-sn-glycero-3-phosphocholine (MNXM1107742; chebi:72998), C24H50NO7P, charge 0, SMILES CCCCCCCCCCCCCCCC(=O)OC[C@@H](O)COP(=O)([O-])OCC[N+](C)(C)C
- 1-octadecanoyl-2-(5Z,8Z,11Z,14Z)-eicosatetraenoyl-sn-glycero-3-phosphoethanolamine (MNXM71618; chebi:78268), C43H78NO8P, charge 0, SMILES CCCCC/C=C\C/C=C\C/C=C\C/C=C\CCCC(=O)O[C@H](COC(=O)CCCCCCCCCCCCCCCCC)COP(=O)([O-])OCC[NH3+]
- 1-hexadecanoyl-2-(5Z,8Z,11Z,14Z-eicosatetraenoyl)-sn-glycero-3-phosphocholine (MNXM13925; chebi:73003), C44H80NO8P, charge 0, SMILES CCCCC/C=C\C/C=C\C/C=C\C/C=C\CCCC(=O)O[C@H](COC(=O)CCCCCCCCCCCCCCC)COP(=O)([O-])OCC[N+](C)(C)C
- 1-octadecanoyl-sn-glycero-3-phosphoethanolamine (MNXM722840; chebi:75036), C23H48NO7P, charge 0, SMILES CCCCCCCCCCCCCCCCCC(=O)OC[C@@H](O)COP(=O)([O-])OCC[NH3+]

The same reaction in each source database:
- Rhea 63788: 1-octadecanoyl-2-(5Z,8Z,11Z,14Z)-eicosatetraenoyl-sn-glycero-3-phosphoethanolamine + 1-hexadecanoyl-sn-glycero-3-phosphocholine = 1-octadecanoyl-sn-glycero-3-phosphoethanolamine + 1-hexadecanoyl-2-(5Z,8Z,11Z,14Z-eicosatetraenoyl)-sn-glycero-3-phosphocholine
